# rdgB, retinal degeneration B (Drosophila melanogaster)

Lipid-related gene in the LIPID MAPS Proteome Database (LMP009138). Gene ID 32340. UniProt P43125, E1JJK9, E1JJK8.

Synonyms: CG11111; Dmel\CG11111; DrdgB; DrdgBalpha; hypoF; ota1; PITP; RdgB; RdgBalpha; x36
Map Location: 12C1-12C4
Disruption Phenotype: Flies exhibit rapid light-induced retinal degeneration. {ECO:0000269 PubMed:1903119}.
Function: May control phosphatidylinositol concentration in transport vesicles from the subrhabdomeric cisternae (SRC) to the rhabdomere. May function as a calcium transporter. {ECO:0000269 PubMed:1903119}.
Similarity: Belongs to the PtdIns transfer protein family. PI transfer class IIA subfamily. {ECO:0000305}.
Similarity: Contains 1 DDHD domain. {ECO:0000255 PROSITE- ProRule:PRU00378}.
Tissue Specificity: Expressed in adult heads, not detected in bodies. {ECO:0000269 PubMed:1903119}.
GO function: calcium-transporting ATPase activity (ISS); metal ion binding (IEA); phosphatidylcholine transporter activity (IDA); phosphatidylinositol transporter activity (IDA)
GO process: calcium ion transmembrane transport (ISS); deactivation of rhodopsin mediated signaling (IMP); phosphatidylinositol metabolic process (IMP); phospholipid transport (IDA); phototransduction (IMP); rhodopsin mediated signaling pathway (IMP); sensory perception of smell (IMP); visual perception (IEA)
GO component: integral component of membrane (TAS); integral component of plasma membrane (ISS); plasma membrane (IDA); subrhabdomeral cisterna (NAS)
Domains: DDHD; HAD-like domain; LNS2, Lipin/Ned1/Smp2; Phosphatidylinositol transfer protein; START-like domain